1,2,3,4,7,8-hexachlorodibenzofuran
Rattus norvegicus, Comparative Toxicogenomics Database, MeSH C051412

1,2,3,4,7,8-hexachlorodibenzofuran analog results in increased expression of mRNA:
- Cyp1a1, Cyp1b1 (PMID 25654323)

1,2,3,4,7,8-hexachlorodibenzofuran results in increased expression of mRNA:
- Cyp1a1, Cyp1b1 (PMID 25654323)

1,2,3,4,7,8-hexachlorodibenzofuran analog results in increased activity of protein:
- Ahr (PMID 25654323)

1,2,3,4,7,8-hexachlorodibenzofuran results in increased activity of protein:
- Ahr (PMID 25654323)

1,2,3,4,7,8-hexachlorodibenzofuran analog results in increased expression of protein:
- Cyp1a1 (PMID 25654323)

1,2,3,4,7,8-hexachlorodibenzofuran results in increased expression of protein:
- Cyp1a1 (PMID 25654323)

Interactions in context:
- 1,2,3,4,7,8-hexachlorodibenzofuran binds to and results in increased activity of AHR protein (PMID 12850102)
